L-threonine degradation via oxydo-reductase pathway in Escherichia coli O81 (strain ED1a)

Class: Amino-acid degradation

Sub-pathway: glycine from L-threonine
Step 1 of 2: L-threonine 3-dehydrogenase, gene tdh (ECED1_4302), UniProt B7N1S0, EC 1.1.1.103
  L-threonine + NAD(+) = (2S)-2-amino-3-oxobutanoate + NADH + H(+) [RHEA:13161]
  Cofactors: Zn(2+)
  Location: Cytoplasm
  Evidence for the pathway: by sequence model
